# Familial amyloidosis
KEGG disease H00845
Category: Nervous system disease

The amyloidoses are a group of diseases in which proteins that are normally soluble deposit extracellularly in tissues as insoluble fibrils. The fibrils have a characteristic beta-pleated sheet configuration that renders them avid for Congo red dye. In the familial amyloidoses, a gene mutation inherited in an autosomal-dominant manner results in a single amino acid substitution that renders a plasma protein amyloidogenic. Mutations in the TTR gene are the most common cause of familial amyloidosis. The clinical features of familial amyloidosis vary depending on the underlying amyloidogenic protein and the particular amino acid affected by the mutation, ranging from peripheral and autonomic neuropathy to cardiomyopathy.

[Genes]
(AMYLD1) TTR (transthyretin)
(AMYLD2) FGA (fibrinogen alpha chain)
(AMYLD3) APOA1 (apolipoprotein A1)
(AMYLD5) LYZ (lysozyme)
(AMYLD6) B2M (beta-2-microglobulin)

[Pathways]
Integrin signaling (hsa04518)

[Networks]
Coagulation cascade (nt06514)
IgSF CAM signaling (nt06546)
Integrin signaling (nt06548)

[Drugs]
Acoramidis hydrochloride
Tafamidis
Tafamidis meglumine
Patisiran sodium
Inotersen sodium
Vutrisiran sodium
Eplontersen sodium

[Subgroups]
Hereditary systemic amyloidosis (AMYLD)
Amyloidosis, Finnish type

[Classification]
Human diseases in ICD-11 classification > 05 Endocrine, nutritional or metabolic diseases > Metabolic disorders > Other metabolic disorders > 5D00  Amyloidosis
Pathway-based classification of diseases > Cellular process > nt06546  IgSF CAM signaling
Pathway-based classification of diseases > Cellular process > nt06548  Integrin signaling
Pathway-based classification of diseases > Immune system > nt06514  Coagulation cascade

[Cross-references]
ICD-11: 5D00.2
MeSH: D028226
OMIM: 105210 105200 620657 620658 620659

[References]
Dember LM. Emerging treatment approaches for the systemic amyloidoses. Kidney Int 68:1377-90 (2005) doi:10.1111/j.1523-1755.2005.00535.x
Ando Y et al. Transthyretin-related familial amyloidotic polyneuropathy. Arch Neurol 62:1057-62 (2005) doi:10.1001/archneur.62.7.1057
Benson MD et al. Hereditary renal amyloidosis associated with a mutant fibrinogen alpha-chain. Nat Genet 3:252-5 (1993) PMID:8097946 [AMYLD2]
Yamakawa-Kobayashi K et al. Frequent occurrence of hypoalphalipoproteinemia due to mutant apolipoprotein A-I gene in the population: a population-based survey. Hum Mol Genet 8:331-6 (1999) PMID:9931341 [AMYLD3]
Pepys MB et al. Human lysozyme gene mutations cause hereditary systemic amyloidosis. Nature 362:553-7 (1993) PMID:8464497 [AMYLD5]
Valleix S et al. Hereditary systemic amyloidosis due to Asp76Asn variant beta2-microglobulin. N Engl J Med 366:2276-83 (2012) PMID:22693999 [AMYLD6]
